Relations of Homo sapiens PARP15 in Comparative Toxicogenomics Database, through Pathway Commons
This database curates links between chemicals and genes. Its gene-to-gene pairs are inferred by rule, often only because both genes are linked to the same chemical, so the cited papers may not show a direct effect.

PARP15 has its state changed by SLC10A1 [PMID 27129696, 32209977].
PARP15 is affected by 2-palmitoylglycerol [PMID 37199045]; CGP 52608 [PMID 28238834]; aflatoxin M1 [PMID 30928695]; benzo[a]pyrene [PMID 27901495]; bisphenol A [PMID 31601247]; bisphenol F [PMID 31601247]; fluorescein 5-isothiocyanate; fulvestrant [PMID 31601247]; methylisothiazolinone [PMID 31629900]; nickel atom [PMID 24768652].
PARP15 is in a complex with RORA.